RHEA:76859: 3-aminopentane + NAD(+) + H2O = pentan-3-one + NH4(+) + NADH + H(+)

Left side:
- 3-aminopentane [pentan-3-aminium]: CHEBI:195457; formula C5H14N, charge 1; SMILES CCC([NH3+])CC
- NAD(+) [NAD(1−)]: CHEBI:57540; formula C21H26N7O14P2, charge -1; SMILES NC(=O)c1ccc[n+]([C@@H]2O[C@H](COP(=O)([O-])OP(=O)([O-])OC[C@H]3O[C@@H](n4cnc5c(N)ncnc54)[C@H](O)[C@@H]3O)[C@@H](O)[C@H]2O)c1
- H2O [water]: CHEBI:15377; formula H2O, charge 0; SMILES O
Right side:
- pentan-3-one: CHEBI:87755; formula C5H10O, charge 0; SMILES CCC(=O)CC
- NH4(+) [ammonium]: CHEBI:28938; formula H4N, charge 1; SMILES [NH4+]
- NADH [NADH(2−)]: CHEBI:57945; formula C21H27N7O14P2, charge -2; SMILES NC(=O)C1=CN([C@@H]2O[C@H](COP(=O)([O-])OP(=O)([O-])OC[C@H]3O[C@@H](n4cnc5c(N)ncnc54)[C@H](O)[C@@H]3O)[C@@H](O)[C@H]2O)C=CC1
- H(+) [hydron]: CHEBI:15378; formula H, charge 1; SMILES [H+]
Reaction SMILES (left to right): CCC([NH3+])CC.NC(=O)C1=CC=C[N+]([C@@H]2O[C@H](COP(=O)([O-])OP(=O)([O-])OC[C@H]3O[C@@H](N4C=NC5=C4N=CN=C5N)[C@H](O)[C@@H]3O)[C@@H](O)[C@H]2O)=C1.[H]O[H]>>CCC(=O)CC.[H][N+]([H])([H])[H].NC(=O)C1=CN([C@@H]2O[C@H](COP(=O)([O-])OP(=O)([O-])OC[C@H]3O[C@@H](N4C=NC5=C4N=CN=C5N)[C@H](O)[C@@H]3O)[C@@H](O)[C@H]2O)C=CC1.[H+]
Status: approved, chemically balanced.
Comment: Published in: Itoh, N., Yachi, C. and Kudome, T. Determining a novel NAD+-dependent amine dehydrogenase with a broad substrate range from Streptomyces virginiae IFO 12827: purification and characterization. Journal of Molecular Catalysis B: Enzymatic 10 (2000) 281–290. DOI:10.1016/S1381-1177(00)00111-9
Specific form of: a secondary alkyl amine + NAD(+) + H2O = a ketone + NH4(+) + NADH + H(+) (RHEA:74175)

Enzymes curated in Swiss-Prot (1 proteins, 1 organisms):
- Streptomyces virginiae (Streptomyces cinnamonensis): ADK75_29445, Amine dehydrogenase (A0A0L8M630; experimental)
